Organism: Homo sapiens
Source: UniProt keyword, keyword

Members (2):
1. KPNA3, NUP153

Category: Viral penetration into host nucleus